Hepatic DNL pathways
Hepatic Insulin Resistance and Steatosis in Metabolic Dysfunction-Associated Steatotic Liver Disease: New Insights into Mechanisms and Clinical Implications. Xuan Trong Truong, et al. Diabetes Metab J. 2025 Sep;49(5). PMC12436041, F4

Hepatic DNL pathways. Elevated hepatic DNL, driven by carbohydrate overfeeding—especially fructose—plays a central role in MASLD pathogenesis by promoting TG accumulation. Fructose activates ChREBP, upregulates DNL enzymes, and increases palmitate synthesis, contributing significantly to VLDL-TG. Excessive fructose intake leads gut microbiota to produce acetate, which is converted to acetyl-CoA in the liver by ACSS2. In MASLD, DNL-derived FAs constitute a larger fraction of VLDLTG. The ER and Golgi microsome-associated lumenal lipid droplets (MALD) represent a metabolically active TG pool that serves as the precursor for hepatic VLDL production. *Abbreviations: ACSLs, long-chain fatty acyl-CoA synthetases; ACSS2, acetyl- CoA synthetase 2; AGPAT, 1-acylglycerol-3-phosphate acyltransferase; ALDOB, aldolase B; ApoB100, apolipoprotein B100; AQPs, aquaglyceroporins; DHAP, dihydroxyacetone phosphate; GA, glyceraldehyde; GA3P, glyceraldehyde-3-phosphate; GPD1/2, glycerol-3-phosphate dehydrogenase 1 and 2; LPA, lysophosphatidic acid; MCTs: monocarboxylate transporters; OAA, oxaloacetate; PA, phosphatidic acid; and TPI, triose topoisomerase

Automatic matches of the figure's words to Homo sapiens gene names (unchecked): TG, GCK, KHK, ALDOB, CPT1A, ACLY, GPD1, GPD2, ELOVL6, FASN, USP1, LPA, DGAT2
